Organism: Pseudomonas aeruginosa PAO1
Location: Cytoplasmic
Specific function: N-acetyltransferase activity

Gene Ontology:
Function: N-acetyltransferase activity

Protein: conserved hypothetical protein (PA0115); also called elaA